MNXR171005: reaction in the MetaNetX namespace

Reaction: 4-phosphooxy-L-aspartyl-tRNA(Asn) (MNXM1091026) + ADP (MNXM40333) = L-aspartyl-tRNA(Asn) (MNXM1091283) + ATP (MNXM3)
Not balanced or not checked.

The same reaction in each source database:
- Rhea 57916: L-aspartyl-tRNA(Asn) + ATP = 4-phospho-L-aspartyl-tRNA(Asn) + ADP + H(+)
